Organism: Homo sapiens

Complexes listed under this subunit:
1. [this subunit] x4 [PDB; PDB:1xwg, PDB:1pkw, PDB:1guh, PDB:6yaw, PDB:3zfb, PDB:1k3l, PDB:6atr, PDB:3i69]

Subunit: GSTA1